Relations of Homo sapiens ATXN1L in Comparative Toxicogenomics Database, through Pathway Commons
Pathway Commons computed the links between genes from records about chemicals. Many just mean that two genes share a chemical or a treatment in the cited papers.

ATXN1L has its state changed by AQP7 [PMID 11972053, 32406909]; AQP9 [PMID 11972053, 19341753, 32406909]; AS3MT [PMID 28537708, 32406909]; CTSL [PMID 23968587, 32406909]; GSTO1 [PMID 16930657, 32406909]; PNP [PMID 12928150, 19248796, 32406909]; SLCO1B1 [PMID 16479312, 32406909].
ATXN1L is affected by Aflatoxin B2 alpha [PMID 30157460]; Copper [PMID 24690739]; FR900359 [PMID 37730182]; N(alpha)-methyl-L-tryptophan [PMID 31054353]; acrolein [PMID 32699268]; alpha-pinene [PMID 32699268]; arsenite(3-) [PMID 32406909]; benzo[a]pyrene diol epoxide I [PMID 19150397]; butanal [PMID 26079696]; caffeine [PMID 35688186]; coumarin [PMID 35688186]; disulfiram [PMID 24690739]; formaldehyde [PMID 20655997]; ozone [PMID 32699268]; sodium arsenite [PMID 25493608]; valproic acid [PMID 25979313, 29154799]; volatile organic compound [PMID 32699268].
ATXN1L is in a complex with G3BP1.